Organism: Homo sapiens

Regulation collected from pathway and interaction resources:
1. FOXP3 (Forkhead box protein P3) regulates transcription of [this gene product] [HTRIdb; PMID 20554955]
2. STAT1 (Signal transducer and activator of transcription 1-alpha/beta) induces transcription of [this gene product] [ARACNe-GTEx, ExTRI, NTNU.Curated, ReMap, DoRothEA confidence C; PMID 15194680]
3. STAT2 (Signal transducer and activator of transcription 2) induces transcription of [this gene product] [ExTRI, NTNU.Curated; PMID 15194680]
4. hsa-miR-645 targets the mRNA of [this gene product] [miRTarBase, ncRDeathDB; PMID 25174799]
5. Binding partners, no direction known: IFIT1 [HINT, IntAct; PMID 21642987, 33961781]; IFIT3 [HINT, HPRD, IntAct, SPIKE; PMID 21642987, 33961781, 16189514, 31515488]

Intercellular roles and location: intracellular

Target: IFIT2
Identifier: P09913
Protein name: Interferon-induced protein with tetratricopeptide repeats 2